An enzyme

## Reaction
- (5S)-5-amino-3-oxohexanoate + acetyl-CoA = acetoacetate + L-3-aminobutanoyl-CoA

## Reactions in KEGG
- (S)-5-Amino-3-oxohexanoic acid + Acetyl-CoA <=> L-3-Aminobutyryl-CoA + Acetoacetate (R10564)

## Substrates
- (5S)-5-amino-3-oxohexanoate; acetyl-CoA

## Products
- acetoacetate; L-3-aminobutanoyl-CoA

## Pathways
- Lysine degradation (map00310)
- Metabolic pathways (map01100)

This enzyme is (5S)-5-amino-3-oxohexanoate:acetyl-CoA ethylamine transferase.
EC 2.3.1.247
Class: Transferases > Acyltransferases > Transferring groups other than aminoacyl groups
Systematic name: (5S)-5-amino-3-oxohexanoate:acetyl-CoA ethylamine transferase
Also called: kce (gene name); 3-keto-5-aminohexanoate cleavage enzyme

## Comment
- Requires Zn2+. The enzyme, isolated from the bacteria Fusobacterium nucleatum and Cloacimonas acidaminovorans, belongs to a class of enzymes known as beta-keto acid cleavage enzymes (BKACE). It is involved in the anaerobic fermentation of lysine. cf. EC 2.3.1.317, 3-dehydrocarnitine:acetyl-CoA trimethylamine transferase, EC 2.3.1.318, 3-oxoadipate:acetyl-CoA acetyltransferase, and EC 2.3.1.319, 3,5-dioxohexanoate:acetyl-CoA acetone transferase.

## Orthologs
- 3-keto-5-aminohexanoate cleavage enzyme (kce, K18013)

## History
- EC 2.3.1.247 created 2015, modified 2024

## References
- Barker HA et al. Pathway of lysine degradation in Fusobacterium nucleatum. J Bacteriol 152:201-7 (1982) PMID:6811551
- Kreimeyer A et al. Identification of the last unknown genes in the fermentation pathway of lysine. J Biol Chem 282:7191-7 (2007) PMID:17166837
- Bellinzoni M et al. 3-Keto-5-aminohexanoate cleavage enzyme: a common fold for an uncommon Claisen-type condensation. J Biol Chem 286:27399-405 (2011) PMID:21632536
